benzyloxycarbonylleucyl-leucyl-leucine aldehyde
Sus scrofa, Comparative Toxicogenomics Database, MeSH C072553

Benzyloxycarbonylleucyl-leucyl-leucine aldehyde results in increased expression of protein:
- AKT1, NOS3 (PMID 16239170)

Interactions in context:
- benzyloxycarbonylleucyl-leucyl-leucine aldehyde inhibits the reaction [sodium arsenite results in increased degradation of AKT1 protein] (PMID 16239170)
- benzyloxycarbonylleucyl-leucyl-leucine aldehyde promotes the reaction [Cadmium Chloride results in decreased expression of CLIC5 protein] (PMID 20576581)
- benzyloxycarbonylleucyl-leucyl-leucine aldehyde promotes the reaction [Cadmium Chloride results in decreased expression of LRP2 protein] (PMID 20576581)
- benzyloxycarbonylleucyl-leucyl-leucine aldehyde inhibits the reaction [sodium arsenite results in increased degradation of NOS3 protein] (PMID 16239170)
